Pathway figure: Proposed model illustrating the role of xanthatin and its mechanism in angiogenesis
Paper: Xanthatin inhibits corneal neovascularization by inhibiting the VEGFR2-mediated STAT3/PI3K/Akt signaling pathway. Mei Shen, et al. Int J Mol Med. 2018 Aug;42(2):769-778. PMC6034915, Figure 7
Possible Homo sapiens genes, matched automatically to the figure's text: STAT3, PIK3R3, KDR, PIK3CG, PIK3R5, AKT2, AKT1, PIK3CB, AKT3, PIK3CA, PIK3R6, PIK3R4, PIK3CD

Caption: Proposed model illustrating the role of xanthatin and its mechanism in angiogenesis. Xanthatin inhibits corneal neovascularization via downregulation of VEGFR2 and the STAT3/PI3K/Akt signaling pathway. Yellow circles labeled 'P' represent phosphate-VEGFR2. VEGFR2, vascular endothelial growth factor receptor; STAT3, signal transducer and activator or transcription 3; PI3K, phosphoinositide 3-kinase.
